Organism: Bacillus cereus (strain ZK / E33L)

Sub-pathway: 2-hydroxy-3-oxobutyl phosphate from D-ribulose 5-phosphate
Step 1 of 1: Riboflavin biosynthesis protein RibBA, gene ribBA (BCE33L3867), UniProt Q635H0, EC 4.1.99.12, 3.5.4.25
  D-ribulose 5-phosphate = (2S)-2-hydroxy-3-oxobutyl phosphate + formate + H(+) [RHEA:18457]
  GTP + 4 H2O = 2,5-diamino-6-hydroxy-4-(5-phosphoribosylamino)-pyrimidine + formate + 2 phosphate + 3 H(+) [RHEA:23704]
  Cofactors: Mg(2+), Mn(2+), Zn(2+)
  Evidence for the pathway: by sequence model

Sub-pathway: 5-amino-6-(D-ribitylamino)uracil from GTP
Step 1 of 4: Riboflavin biosynthesis protein RibBA, gene ribBA (BCE33L3867), UniProt Q635H0, EC 4.1.99.12, 3.5.4.25
  D-ribulose 5-phosphate = (2S)-2-hydroxy-3-oxobutyl phosphate + formate + H(+) [RHEA:18457]
  GTP + 4 H2O = 2,5-diamino-6-hydroxy-4-(5-phosphoribosylamino)-pyrimidine + formate + 2 phosphate + 3 H(+) [RHEA:23704]
  Cofactors: Mg(2+), Mn(2+), Zn(2+)
  Function: Catalyzes the conversion of D-ribulose 5-phosphate to formate and 3,4-dihydroxy-2-butanone 4-phosphate.
  Function: Catalyzes the conversion of GTP to 2,5-diamino-6-ribosylamino-4(3H)-pyrimidinone 5'-phosphate (DARP), formate and pyrophosphate.
  Evidence for the pathway: by sequence model

Sub-pathway: riboflavin from 2-hydroxy-3-oxobutyl phosphate and 5-amino-6-(D-ribitylamino)uracil
Step 1 of 2: 6,7-dimethyl-8-ribityllumazine synthase, gene ribH (BCE33L3868), UniProt Q635G9, EC 2.5.1.78
  (2S)-2-hydroxy-3-oxobutyl phosphate + 5-amino-6-(D-ribitylamino)uracil = 6,7-dimethyl-8-(1-D-ribityl)lumazine + phosphate + 2 H2O + H(+) [RHEA:26152]
  Evidence for the pathway: by sequence model

Pathway: riboflavin biosynthesis (cofactor biosynthesis) in Bacillus cereus (strain ZK / E33L).
